PCDHGA11 (Homo sapiens): relations recorded in Comparative Toxicogenomics Database
Gene-to-gene relations here were derived automatically, often by joining two papers through a shared chemical. They need not mean that one gene acts on the other.

PCDHGA11 is affected by CGP 52608 [PMID 28238834]; aflatoxin B1 [PMID 27153756]; amosite asbestos [PMID 29626692]; arsenite(3-) [PMID 23974009]; crocidolite asbestos [PMID 29626692]; doxorubicin [PMID 29803840]; progesterone [PMID 18070364]; sodium arsenite [PMID 34032870]; valproic acid [PMID 29154799].
PCDHGA11 is in a complex with RORA.